Ccl3: innate immunity interactions
Curated in InnateDB. Organism: Mus musculus.

Atf7 interacts with Ccl3 (physical association; Ccl3 dna). chromatin immunoprecipitation assay, macrophage, peritoneal macrophage, PMID 26322480
CCBP2 interacts with Ccl3 (physical association). competition binding, ovary cell line, PMID 9405404
CEBPB interacts with Ccl3 (physical association; Ccl3 dna). electrophoretic mobility supershift assay, myeloblast, myelocytic leukemia cell line, PMID 9885903
Cbx3 interacts with Ccl3 (physical association; Ccl3 dna). chromatin immunoprecipitation assay, macrophage, peritoneal macrophage, PMID 26322480
Ccl3 interacts with Ccr1 (physical association). competition binding, ovary cell line, PMID 9139699
Ccl3 interacts with Ccr3 (physical association). competition binding, ovary cell line, PMID 9139699
Ccl3 interacts with Cebpd (physical association; Ccl3 dna). chromatin immunoprecipitation array, macrophage, bone marrow, PMID 19270711